Reaction: NADH + H(+) + H2O2 = NAD(+) + 2 H2O
Mass and charge balanced.

The same reaction in each source database:
- BiGG: 2 H2O H2O + Nicotinamide adenine dinucleotide = H+ + Hydrogen peroxide + Nicotinamide adenine dinucleotide - reduced
- KEGG: Hydrogen peroxide + NADH + H+ <=> NAD+ + 2 H2O
- MetaCyc: H+ + hydrogen peroxide + NADH => 2 H2O + NAD+
- Rhea: H2O2 + NADH + H(+) = NAD(+) + 2 H2O
- SABIO-RK: NADH + H+ + H2O2 = NAD+ + 2 H2O
- ModelSEED: NADH + H2O2 + H+ = 2 H2O + NAD
- VMH: h + Nicotinamide adenine dinucleotide - reduced + Hydrogen peroxide => 2 Water + Nicotinamide adenine dinucleotide

Names: NADH peroxidase; NADH:hydrogen-peroxide oxidoreductase; DPNH peroxidase; NAD peroxidase; NADH-peroxidase; NADH2 peroxidase; R00090; diphosphopyridine nucleotide peroxidase; nicotinamide adenine dinucleotide peroxidase; nitric oxide dioxygenase
EC numbers: 1.11.1.1 (NADH peroxidase); 1.14.12.17 (nitric oxide dioxygenase)
Source identifiers: BiGG NADHPO, KEGG R00090, MetaCyc NADH-PEROXIDASE-RXN, Rhea 18509, SABIO-RK 369, ModelSEED rxn00066, VMH H2O2D, VMH NPR
MetaNetX MNXR101879
